TCAP (titin-cap (telethonin))
Signalling relations curated in SPIKE. Organism: Homo sapiens.

Interacts with: TTN (IP) [PMID 16713569]; ATXN1 (IP) [PMID 16713569]; SMURF2 (Y2H) [PMID 18157088]; MSTN (IP) [PMID 16713569]; TRIM63 (Y2H) [PMID 18157088]; MYOZ1 (IP) [PMID 10984498, 16713569]